Organism: Sorangium cellulosum (strain So ce56) (Polyangium cellulosum (strain So ce56))

Sub-pathway: L-valine from pyruvate
Step 2 of 4: Ketol-acid reductoisomerase (NADP(+)), gene ilvC (sce3732), UniProt A9GW78, EC 1.1.1.86
  (2R)-2,3-dihydroxy-3-methylbutanoate + NADP(+) = (2S)-2-acetolactate + NADPH + H(+) [RHEA:22068]
  (2R,3R)-2,3-dihydroxy-3-methylpentanoate + NADP(+) = (S)-2-ethyl-2-hydroxy-3-oxobutanoate + NADPH + H(+) [RHEA:13493]
  Cofactors: Mg(2+)
  Evidence for the pathway: by sequence model

Pathway: L-valine biosynthesis (amino-acid biosynthesis) in Sorangium cellulosum (strain So ce56) (Polyangium cellulosum (strain So ce56)).
